velnacrine
Homo sapiens, Comparative Toxicogenomics Database, MeSH C056424

Velnacrine results in decreased activity of protein:
- ACHE (PMID 33844597)

Effects on cell and tissue processes:
- [[1,3-cyclohexanedione analog results in increased negative regulation of monooxygenase activity] which results in decreased oxidation of Tacrine] which results in decreased chemical synthesis of velnacrine, in Microsomes, Liver (PMID 28726718)
- [[[Acetylcysteine co-treated with N(alpha)-acetyllysine] results in increased negative regulation of monooxygenase activity] which results in decreased oxidation of Tacrine] which results in decreased chemical synthesis of velnacrine, in Microsomes, Liver (PMID 28726718)
- [[Acetylcysteine results in increased negative regulation of monooxygenase activity] which results in decreased oxidation of Tacrine] which results in decreased chemical synthesis of velnacrine, in Microsomes, Liver (PMID 28726718)
- [[Ascorbic Acid results in increased negative regulation of monooxygenase activity] which results in decreased oxidation of Tacrine] which results in decreased chemical synthesis of velnacrine, in Microsomes, Liver (PMID 28726718)
- [[Ethylmaleimide results in increased negative regulation of monooxygenase activity] which results in decreased oxidation of Tacrine] which results in decreased chemical synthesis of velnacrine, in Microsomes, Liver (PMID 28726718)
- [[Mercaptoethanol results in increased negative regulation of monooxygenase activity] which results in decreased oxidation of Tacrine] which results in decreased chemical synthesis of velnacrine, in Microsomes, Liver (PMID 28726718)
- [[N-methylmaleimide results in increased negative regulation of monooxygenase activity] which results in decreased oxidation of Tacrine] which results in decreased chemical synthesis of velnacrine, in Microsomes, Liver (PMID 28726718)
- [[tris(2-carboxyethyl)phosphine results in increased negative regulation of monooxygenase activity] which results in decreased oxidation of Tacrine] which results in decreased chemical synthesis of velnacrine, in Microsomes, Liver (PMID 28726718)
- [[Dithiothreitol results in increased positive regulation of monooxygenase activity] which results in increased oxidation of Tacrine] which results in increased chemical synthesis of velnacrine, in Microsomes, Liver (PMID 28726718)
- [[morpholine results in increased positive regulation of monooxygenase activity] which results in increased oxidation of Tacrine] which results in increased chemical synthesis of velnacrine, in Microsomes, Liver (PMID 28726718)
- [[N-methylpiperidine results in increased positive regulation of monooxygenase activity] which results in increased oxidation of Tacrine] which results in increased chemical synthesis of velnacrine, in Microsomes, Liver (PMID 28726718)
